One subsystem of Published model iJS747, a genome-scale metabolic model of Geobacter sulfurreducens PCA: 1 reaction and 2 genes.
The model file names no subsystems; reactions are grouped by the subsystem or pathway that their identifiers have in BiGG, VMH, KEGG or MetaCyc, so a group may be only a fragment of its pathway.

1. nitrate transport via ABC system
   atp [cytoplasm] + h2o [cytoplasm] + no3 [extracellular] -> adp [cytoplasm] + h [cytoplasm] + no3 [cytoplasm] + pi [cytoplasm]
   Genes: GSU2951 or GSU2950

Subsystem: ATP-driven transport